Relations of Homo sapiens KLF15 in Comparative Toxicogenomics Database, through Pathway Commons
This database curates links between chemicals and genes. Its gene-to-gene pairs are inferred by rule, often only because both genes are linked to the same chemical, so the cited papers may not show a direct effect.

KLF15 has its expression controlled by NOG [PMID 27188386]; TGFB1 [PMID 30165855].
KLF15 is affected by 17beta-estradiol [PMID 30165855]; 17beta-hydroxy-5alpha-androstan-3-one [PMID 29581250]; 2,3,7,8-tetrachlorodibenzodioxine [PMID 19465110, 21215274, 21296121, 28011154, 32109520, 33387578]; N(alpha)-methyl-L-tryptophan [PMID 31054353]; N-methyl-4-phenylpyridinium [PMID 24810058, 28801915]; O-methyleugenol [PMID 32234424]; S-(1,2-dichlorovinyl)-L-cysteine [PMID 33725128]; amiodarone [PMID 19774075]; benzo[a]pyrene [PMID 19770486, 27901495, 32234424]; bis(2-ethylhexyl) phthalate [PMID 31163220]; bisphenol A [PMID 31601247]; butanal [PMID 26079696]; carbamazepine [PMID 25979313]; cyclosporin A [PMID 19159671, 25562108]; diazinon [PMID 22964155]; dorsomorphin [PMID 27188386]; doxorubicin [PMID 29803840]; entinostat [PMID 26272509, 27188386]; methylmercury chloride [PMID 28001369]; nickel atom [PMID 24768652, 25583101]; niclosamide [PMID 36318118]; panobinostat [PMID 26272509, 27188386]; paracetamol [PMID 29067470]; propanal [PMID 26079696]; prothioconazole [PMID 35048155].
KLF15 is affected by sunitinib [PMID 31533062]; thimerosal [PMID 27188386]; tributylstannane [PMID 28011154]; trichostatin A [PMID 24935251]; triclosan [PMID 30510588]; urethane [PMID 28818685]; valproic acid [PMID 24383497, 25979313, 26272509, 27188386, 28001369].